Curated chemical-gene interactions, Comparative Toxicogenomics Database (part 3 of 12)
Organism: Mus musculus

- the compound inhibits the reaction [[Methionine deficiency co-treated with Choline deficiency] results in increased expression of COL1A1 mRNA] (PMID 30745416)
- the compound inhibits the reaction [DMD gene mutant form results in increased expression of COL1A2 mRNA] (PMID 23297412)
- the compound inhibits the reaction [IGF1 protein results in increased expression of COL1A2 mRNA] (PMID 24782617)
- [Hyaluronic Acid co-treated with the compound] results in increased expression of COL2A1 mRNA (PMID 23595953)
- the compound inhibits the reaction [[tetrandrine co-treated with COL2A1 protein] results in increased expression of CYP1A1 mRNA] (PMID 26640276)
- the compound inhibits the reaction [[tetrandrine co-treated with COL2A1 protein] results in increased expression of CYP1A1 protein] (PMID 26640276)
- the compound inhibits the reaction [[tetrandrine co-treated with COL2A1 protein] results in increased expression of IL10 protein] (PMID 26640276)
- the compound inhibits the reaction [tetrandrine inhibits the reaction [COL2A1 protein results in increased expression of IL17A protein]] (PMID 26640276)
- the compound inhibits the reaction [tetrandrine inhibits the reaction [COL2A1 protein results in increased expression of TNF protein]] (PMID 26640276)
- the compound inhibits the reaction [DMD gene mutant form results in increased expression of COL3A1 mRNA] (PMID 23297412)
- the compound inhibits the reaction [Cadmium results in decreased expression of COX4 protein] (PMID 28286268)
- the compound inhibits the reaction [lipopolysaccharide, E coli O55-B5 results in decreased expression of COX4I1 protein] (PMID 24041027)
- tin protoporphyrin IX inhibits the reaction [the compound inhibits the reaction [lipopolysaccharide, E coli O55-B5 results in decreased expression of COX4I1 protein]] (PMID 24041027)
- tin protoporphyrin IX inhibits the reaction [the compound results in increased expression of COX4I1 protein] (PMID 24041027)
- SIRT1 protein affects the reaction [the compound results in increased expression of COX5B mRNA] (PMID 34216621)
- STK11 protein affects the reaction [the compound results in increased expression of COX5B mRNA] (PMID 34216621)
- [bisphenol A co-treated with the compound co-treated with Corn Oil] results in increased expression of CPT1A mRNA (PMID 36432690)
- [the compound co-treated with Dietary Fats] results in increased expression of CPT1A mRNA (PMID 26423427)
- the compound inhibits the reaction [Ethanol results in decreased expression of CPT1A mRNA] (PMID 18755807)
- [bisphenol A co-treated with the compound co-treated with Corn Oil] results in increased expression of CPT2 mRNA (PMID 36432690)
- the compound inhibits the reaction [[sodium arsenate results in increased abundance of Arsenic] which results in increased expression of CPT2 mRNA] (PMID 37759824)
- the compound inhibits the reaction [Lipopolysaccharides results in increased phosphorylation of and results in increased activity of CREB1 protein] (PMID 22363816)
- the compound inhibits the reaction [Lipopolysaccharides results in increased phosphorylation of CREB1 protein] (PMID 22952890)
- [Sirolimus results in decreased activity of MTOR protein] inhibits the reaction [the compound inhibits the reaction [Lipopolysaccharides results in increased phosphorylation of and results in increased activity of CREB1 protein]] (PMID 22363816)
- Wortmannin inhibits the reaction [the compound inhibits the reaction [Lipopolysaccharides results in increased phosphorylation of CREB1 protein]] (PMID 22952890)
- the compound inhibits the reaction [titanium dioxide results in increased expression of CREB3L2 mRNA] (PMID 31298478)
- the compound inhibits the reaction [Tetradecanoylphorbol Acetate promotes the reaction [CREBBP protein binds to RELA protein]] (PMID 16474181)
- the compound inhibits the reaction [titanium dioxide results in increased expression of CRELD2 mRNA] (PMID 31298478)
- [bisphenol A co-treated with the compound co-treated with Corn Oil] results in increased expression of CROT mRNA (PMID 36432690)
- the compound inhibits the reaction [[sodium arsenate results in increased abundance of Arsenic] which results in increased expression of CROT mRNA] (PMID 37759824)
- the compound inhibits the reaction [[sodium arsenate results in increased abundance of Arsenic] which results in increased expression of CRP protein] (PMID 37759824)
- the compound inhibits the reaction [lipopolysaccharide, E coli O55-B5 results in decreased activity of CS protein] (PMID 24041027)
- the compound inhibits the reaction [Lipopolysaccharides results in increased secretion of CSF1R protein] (PMID 22118570)
- [the compound co-treated with Tetracyclines] inhibits the reaction [Paraquat results in increased expression of CSF2 protein] (PMID 28090784)
- the compound inhibits the reaction [enterotoxin B, staphylococcal results in increased expression of CSF3 protein] (PMID 22646800)
- the compound inhibits the reaction [titanium dioxide results in decreased expression of CTCFLOS mRNA] (PMID 31298478)
- 2-(4-morpholinyl)-8-phenyl-4H-1-benzopyran-4-one inhibits the reaction [the compound results in increased stability of CTNNB1 protein] (PMID 20542495)
- CTNNB1 protein promotes the reaction [the compound results in decreased susceptibility to Excitatory Amino Acid Agents] (PMID 20542495)
- CTNNB1 protein promotes the reaction [the compound results in increased expression of SOD2 protein] (PMID 20542495)
- [the compound co-treated with Excitatory Amino Acid Agents] results in increased stability of CTNNB1 protein (PMID 20542495)
- the compound inhibits the reaction [Sodium Fluoride results in increased expression of CTNNB1 protein] (PMID 36063856)
- the compound inhibits the reaction [TCF4 protein binds to CTNNB1 protein] (PMID 22935447)
- the compound inhibits the reaction [WNT3A protein promotes the reaction [TCF4 protein binds to CTNNB1 protein]] (PMID 22935447)
- the compound results in decreased expression of and affects the localization of CTNNB1 protein (PMID 25280562)
- KHSRP gene mutant form inhibits the reaction [the compound inhibits the reaction [[IFNG protein co-treated with Lipopolysaccharides] results in increased expression of CXCL1 mRNA]] (PMID 25352548)
- the compound inhibits the reaction [[IFNG protein co-treated with Lipopolysaccharides] results in increased expression of CXCL1 mRNA] (PMID 25352548)
- the compound inhibits the reaction [Titanium results in increased expression of CYBB mRNA] (PMID 26878849)
- dorsomorphin inhibits the reaction [the compound results in increased expression of CYCS protein] (PMID 25761413)
- PRKAA1 gene mutant form inhibits the reaction [the compound results in increased expression of CYCS protein] (PMID 25761413)
- the compound inhibits the reaction [4-hydroxy-2-nonenal affects the localization of CYCS protein] (PMID 16322078)
- the compound inhibits the reaction [2-tert-butylhydroquinone results in increased activity of CYP1A1 protein] (PMID 15608132)
- the compound inhibits the reaction [[andrographolide co-treated with benz(a)anthracene] results in increased expression of CYP1A1 mRNA] (PMID 17825862)
- the compound inhibits the reaction [Benzo(a)pyrene results in increased expression of CYP1A1 mRNA] (PMID 30165701)
- the compound inhibits the reaction [Tetrachlorodibenzodioxin results in increased expression of CYP1A1 mRNA] (PMID 20715097)
- the compound inhibits the reaction [baicalin results in increased expression of CYP1A2 mRNA] (PMID 26204831)
- the compound inhibits the reaction [baicalin results in increased expression of CYP1A2 protein] (PMID 26204831)
- the compound inhibits the reaction [Pyrogallol results in increased activity of CYP1A2 protein] (PMID 18789925)
- the compound inhibits the reaction [Pyrogallol results in increased expression of CYP1A2 mRNA] (PMID 18789925)
- [Ellagic Acid co-treated with the compound] inhibits the reaction [9,10-Dimethyl-1,2-benzanthracene results in increased expression of CYP1B1 mRNA] (PMID 20103723)
- [Glucaric Acid co-treated with the compound] inhibits the reaction [9,10-Dimethyl-1,2-benzanthracene results in increased expression of CYP1B1 mRNA] (PMID 20103723)
- [the compound co-treated with Benzo(a)pyrene] results in decreased expression of CYP1B1 protein (PMID 18694800)
- [the compound co-treated with Plant Extracts] inhibits the reaction [9,10-Dimethyl-1,2-benzanthracene results in increased expression of CYP1B1 mRNA] (PMID 20103723)
- the compound inhibits the reaction [Benzo(a)pyrene results in increased expression of CYP1B1 mRNA] (PMID 30165701)
- 6-chloro-2,3,4,9-tetrahydro-1H-carbazole-1-carboxamide inhibits the reaction [the compound results in increased expression of CYP26A1 mRNA] (PMID 29990529)
- the compound inhibits the reaction [titanium dioxide results in decreased expression of CYP26A1 mRNA] (PMID 31298478)
- the compound inhibits the reaction [titanium dioxide results in decreased expression of CYP2A12 mRNA] (PMID 31298478)
- the compound inhibits the reaction [Dietary Fats affects the expression of CYP2A4 mRNA] (PMID 17086191)
- the compound inhibits the reaction [Dietary Fats affects the expression of CYP2A5 mRNA] (PMID 17086191)
- the compound inhibits the reaction [Dietary Fats affects the expression of CYP2B9 mRNA] (PMID 17086191)
- the compound inhibits the reaction [titanium dioxide results in increased expression of CYP2B9 mRNA] (PMID 31298478)
- the compound inhibits the reaction [titanium dioxide results in decreased expression of CYP2C23 mRNA] (PMID 31298478)
- the compound inhibits the reaction [titanium dioxide results in increased expression of CYP2C29 mRNA] (PMID 31298478)
- the compound inhibits the reaction [titanium dioxide results in increased expression of CYP2C38 mRNA] (PMID 31298478)
- the compound inhibits the reaction [titanium dioxide results in increased expression of CYP2C39 mRNA] (PMID 31298478)
- the compound inhibits the reaction [Paraquat results in decreased expression of CYP2D22 protein] (PMID 22334051)
- the compound inhibits the reaction [CYP2E1 protein results in increased metabolism of Chlorzoxazone] (PMID 25956474)
- the compound inhibits the reaction [hydroquinone results in increased expression of CYP2E1 mRNA] (PMID 23202692)
- the compound inhibits the reaction [Pyrogallol results in increased activity of CYP2E1 protein] (PMID 18789925)
- the compound inhibits the reaction [Pyrogallol results in increased expression of CYP2E1 mRNA] (PMID 18789925)
- the compound inhibits the reaction [CYP3A11 protein results in increased metabolism of Nifedipine] (PMID 25956474)
- the compound inhibits the reaction [CYP3A11 protein results in increased metabolism of Phenacetin] (PMID 25956474)
- the compound inhibits the reaction [titanium dioxide results in increased expression of CYP3A11 mRNA] (PMID 31298478)
- the compound inhibits the reaction [titanium dioxide results in increased expression of CYP4A10 mRNA] (PMID 31298478)
- the compound inhibits the reaction [titanium dioxide results in increased expression of CYP4A14 mRNA] (PMID 31298478)
- the compound inhibits the reaction [titanium dioxide results in decreased expression of CYP4A32 mRNA] (PMID 31298478)
- geranylgeranyl pyrophosphate inhibits the reaction [the compound results in increased expression of CYP7A1 mRNA] (PMID 22607622)
- NR1H3 protein promotes the reaction [the compound results in increased expression of CYP7A1 mRNA] (PMID 22607622)
- the compound promotes the reaction [titanium dioxide results in decreased expression of CYP7A1 mRNA] (PMID 31298478)
- [the compound results in increased activity of NR1H3 protein] which results in increased expression of CYP7A1 mRNA (PMID 22607622)
- the compound results in increased expression of and results in increased activity of CYP7A1 protein (PMID 22607622)
- the compound inhibits the reaction [titanium dioxide results in decreased expression of CYP7B1 mRNA] (PMID 31298478)
- the compound inhibits the reaction [Acrolein results in increased expression of DDIT3 protein] (PMID 34813903)
- [the compound results in decreased activity of MTOR protein] inhibits the reaction [Tunicamycin results in increased expression of DDIT3 mRNA] (PMID 21321189)
- the compound inhibits the reaction [Aluminum Chloride results in increased expression of DDX3X protein] (PMID 34614429)
- DEPTOR protein affects the susceptibility to the compound (PMID 20851890)
- the compound promotes the reaction [MTOR protein binds to DEPTOR protein] (PMID 20851890)
- the compound inhibits the reaction [titanium dioxide results in increased expression of DERL3 mRNA] (PMID 31298478)
- the compound inhibits the reaction [Dietary Fats results in decreased expression of DIO1 mRNA] (PMID 27260466)
- the compound inhibits the reaction [titanium dioxide results in increased expression of DIO1 mRNA] (PMID 31298478)
- the compound promotes the reaction [geranylgeranylacetone results in increased expression of DLG1 mRNA] (PMID 21232033)
- [the compound results in increased activity of SIRT1 protein] which results in increased expression of DLG1 mRNA (PMID 21232033)
- the compound inhibits the reaction [DMD gene mutant form results in increased expression of EP300 protein] (PMID 23297412)
- the compound inhibits the reaction [DMD gene mutant form results in increased expression of NPPA mRNA] (PMID 23297412)
- the compound inhibits the reaction [DMD gene mutant form results in increased expression of TGFB1 mRNA] (PMID 26930420)
- the compound inhibits the reaction [titanium dioxide results in increased expression of DNAJB1 mRNA] (PMID 31298478)
- the compound inhibits the reaction [titanium dioxide results in increased expression of DNAJB4 mRNA] (PMID 31298478)
- the compound inhibits the reaction [titanium dioxide results in increased expression of DNAJB9 mRNA] (PMID 31298478)
- 6-chloro-2,3,4,9-tetrahydro-1H-carbazole-1-carboxamide inhibits the reaction [the compound inhibits the reaction [manganese chloride promotes the reaction [PPARGC1A protein binds to DNM1L promoter]]] (PMID 34738708)
- 6-chloro-2,3,4,9-tetrahydro-1H-carbazole-1-carboxamide inhibits the reaction [the compound inhibits the reaction [manganese chloride results in increased expression of DNM1L mRNA]] (PMID 34738708)
- 6-chloro-2,3,4,9-tetrahydro-1H-carbazole-1-carboxamide inhibits the reaction [the compound inhibits the reaction [manganese chloride results in increased expression of DNM1L protein]] (PMID 34738708)
- the compound inhibits the reaction [manganese chloride promotes the reaction [PPARGC1A protein binds to DNM1L promoter]] (PMID 34738708)
- the compound inhibits the reaction [manganese chloride results in increased expression of DNM1L mRNA] (PMID 34738708)
- the compound inhibits the reaction [manganese chloride results in increased expression of DNM1L protein] (PMID 34738708)
- DUSP1 protein affects the reaction [the compound affects the reaction [Dextran Sulfate affects the expression of IL6 protein]] (PMID 30844440)
- DUSP1 protein affects the reaction [the compound affects the reaction [Dextran Sulfate affects the expression of TNF protein]] (PMID 30844440)
- DUSP1 protein affects the reaction [the compound inhibits the reaction [Dextran Sulfate results in increased expression of PTGS2 protein]] (PMID 30844440)
- DUSP1 protein affects the susceptibility to the compound (PMID 30844440)
- the compound inhibits the reaction [titanium dioxide results in increased expression of DUSP1 mRNA] (PMID 31298478)
- [the compound co-treated with Catechin co-treated with caffeic acid] results in decreased expression of EDN1 mRNA (PMID 16806235)
- the compound inhibits the reaction [Glucose results in decreased phosphorylation of EEF2 protein] (PMID 19765649)
- the compound inhibits the reaction [Glucose results in increased phosphorylation of EEF2K protein] (PMID 19765649)
- the compound inhibits the reaction [Cadmium Chloride results in increased phosphorylation of EGFR protein] (PMID 27279585)
- the compound inhibits the reaction [Tetradecanoylphorbol Acetate results in increased expression of EGFR] (PMID 26100520)
- the compound promotes the reaction [Ursolic Acid inhibits the reaction [Tetradecanoylphorbol Acetate results in increased expression of EGFR]] (PMID 26100520)
- Ursolic Acid promotes the reaction [the compound inhibits the reaction [Tetradecanoylphorbol Acetate results in increased expression of EGFR]] (PMID 26100520)
- the compound inhibits the reaction [TNF protein results in increased expression of EGR1 mRNA] (PMID 21736731)
- the compound inhibits the reaction [Acrolein results in increased phosphorylation of EIF2AK3 protein] (PMID 34813903)
- the compound inhibits the reaction [titanium dioxide results in increased expression of EIF2AK3 mRNA] (PMID 31298478)
- the compound inhibits the reaction [Acrolein results in increased phosphorylation of EIF2S1 protein] (PMID 34813903)
- [the compound co-treated with Sirolimus] inhibits the reaction [TSC2 gene mutant form results in increased phosphorylation of EIF4B protein] (PMID 24304514)
- [Sirolimus co-treated with the compound] results in decreased phosphorylation of EIF4B protein (PMID 24304514)
- the compound inhibits the reaction [Glucose promotes the reaction [EIF4E protein binds to EIF4G1 protein]] (PMID 19765649)
- the compound inhibits the reaction [Glucose results in increased phosphorylation of EIF4E protein] (PMID 19765649)
- the compound inhibits the reaction [TNF protein results in decreased phosphorylation of EIF4EBP1 protein] (PMID 24534773)
- [[the compound results in increased activity of SIRT1 protein] which results in decreased activity of MTOR protein] which results in decreased phosphorylation of EIF4EBP1 protein (PMID 21321189)
- PRKAA1 gene mutant form inhibits the reaction [the compound results in increased expression of ELOVL3 mRNA] (PMID 25761413)
- the compound inhibits the reaction [titanium dioxide results in decreased expression of ELOVL3 mRNA] (PMID 31298478)
- 6-chloro-2,3,4,9-tetrahydro-1H-carbazole-1-carboxamide inhibits the reaction [the compound inhibits the reaction [Doxorubicin results in increased expression of EP300 protein]] (PMID 25665036)
- the compound inhibits the reaction [Doxorubicin results in increased expression of EP300 protein] (PMID 25665036)
- SIRT1 mutant form inhibits the reaction [the compound results in decreased expression of EP300 protein] (PMID 23297412)
- sirtinol inhibits the reaction [the compound inhibits the reaction [Doxorubicin results in increased expression of EP300 protein]] (PMID 25665036)
- the compound inhibits the reaction [ERCC6 gene mutant form results in decreased expression of SIRT1 protein] (PMID 25440059)
- the compound inhibits the reaction [ERCC6 gene mutant form results in increased abundance of Poly Adenosine Diphosphate Ribose] (PMID 25440059)
- the compound inhibits the reaction [ERCC6 gene mutant form results in increased acetylation of RELA protein] (PMID 25440059)
- the compound inhibits the reaction [ERCC6 gene mutant form results in increased acetylation of TRP53 protein] (PMID 25440059)
- ESR1 protein results in increased susceptibility to the compound (PMID 17872969)
- ESR2 gene mutant form inhibits the reaction [the compound results in increased expression of SOD2 protein] (PMID 24361291)
- ESR2 protein affects the reaction [the compound results in increased expression of SOD2 protein] (PMID 23526725)
- ESR2 protein affects the susceptibility to the compound (PMID 23526725)
- the compound inhibits the reaction [Glucose results in decreased expression of ESRRA protein] (PMID 23090186)
- SIRT1 protein promotes the reaction [the compound results in increased expression of ESRRA mRNA] (PMID 19934007)
- MIR137 mRNA affects the reaction [the compound results in decreased expression of EZH2 protein] (PMID 25505154)
- Rosiglitazone inhibits the reaction [the compound results in decreased expression of FABP4 mRNA] (PMID 30920877)
- splitomicin promotes the reaction [the compound results in decreased expression of FABP4 mRNA] (PMID 23525482)
- splitomicin promotes the reaction [the compound results in decreased expression of FABP4 protein] (PMID 23525482)
- the compound inhibits the reaction [titanium dioxide results in increased expression of FAM13A mRNA] (PMID 31298478)
- the compound inhibits the reaction [Ethanol results in increased expression of FASN mRNA] (PMID 18755807)
- [the compound results in decreased expression of SREBF1 mRNA] which results in decreased expression of FASN mRNA (PMID 22659145)
- FOXO1 protein promotes the reaction [the compound inhibits the reaction [TNF protein results in increased expression of FBXO32 mRNA]] (PMID 24534773)
- the compound inhibits the reaction [TNF protein results in increased expression of FBXO32 mRNA] (PMID 24534773)
- the compound inhibits the reaction [TNF protein results in increased expression of FBXO32 protein] (PMID 24534773)
- the compound inhibits the reaction [FGF2 protein results in increased expression of TNFRSF11B mRNA] (PMID 25290095)
- the compound inhibits the reaction [FGF2 protein results in increased secretion of TNFRSF11B protein] (PMID 25290095)
- the compound inhibits the reaction [titanium dioxide results in increased expression of FGF21 mRNA] (PMID 31298478)
- the compound inhibits the reaction [Dietary Fats affects the expression of FGL1 mRNA] (PMID 17086191)
- the compound inhibits the reaction [titanium dioxide results in increased expression of FICD mRNA] (PMID 31298478)
- the compound inhibits the reaction [Glucose results in increased expression of FN1 protein] (PMID 19765649)
- [Ellagic Acid co-treated with the compound] inhibits the reaction [9,10-Dimethyl-1,2-benzanthracene results in increased expression of FOS mRNA] (PMID 20103723)
- [Glucaric Acid co-treated with the compound] inhibits the reaction [9,10-Dimethyl-1,2-benzanthracene results in increased expression of FOS mRNA] (PMID 20103723)
- [the compound co-treated with Plant Extracts] inhibits the reaction [9,10-Dimethyl-1,2-benzanthracene results in increased expression of FOS mRNA] (PMID 20103723)
- the compound inhibits the reaction [4-hydroxy-2-nonenal results in decreased expression of FOS protein] (PMID 16322078)
- the compound inhibits the reaction [Oxaliplatin results in increased expression of FOS protein] (PMID 24908156)
- the compound inhibits the reaction [Tetradecanoylphorbol Acetate results in increased activity of FOS protein] (PMID 18551458)
- the compound inhibits the reaction [Tetradecanoylphorbol Acetate results in increased activity of [JUN protein binds to FOS protein]] (PMID 18551458)
- the compound inhibits the reaction [Tetradecanoylphorbol Acetate results in increased expression of FOS mRNA] (PMID 10381133)
- [Dietary Fats co-treated with the compound] results in increased expression of FOXC2 mRNA (PMID 29197120)
- 6-chloro-2,3,4,9-tetrahydro-1H-carbazole-1-carboxamide inhibits the reaction [the compound inhibits the reaction [Doxorubicin results in increased acetylation of FOXO1 protein]] (PMID 25665036)
- [Antimycin A co-treated with the compound] results in decreased acetylation of FOXO1 protein (PMID 24040102)
- FOXO1 mutant form affects the reaction [[Antimycin A co-treated with the compound] affects the expression of SOD2 mRNA] (PMID 24040102)
- FOXO1 mutant form affects the reaction [[Antimycin A co-treated with the compound] affects the expression of SOD2 protein] (PMID 24040102)
- FOXO1 protein affects the reaction [the compound results in increased expression of GSTK1 protein] (PMID 20980258)
- FOXO1 protein promotes the reaction [the compound inhibits the reaction [TNF protein results in increased expression of TRIM63 mRNA]] (PMID 24534773)
- [the compound co-treated with Ethanol] results in increased expression of FOXO1 mRNA (PMID 18755807)
- [the compound co-treated with Quercetin co-treated with Phytic Acid] results in increased expression of FOXO1 mRNA (PMID 18657603)
- the compound inhibits the reaction [Doxorubicin results in increased acetylation of FOXO1 protein] (PMID 25665036)
- the compound inhibits the reaction [stearic acid results in decreased expression of FOXO1 protein] (PMID 17374693)
- the compound inhibits the reaction [Streptozocin results in increased acetylation of FOXO1 protein] (PMID 24889822)
- the compound inhibits the reaction [TNF protein results in increased expression of and results in decreased phosphorylation of FOXO1 protein] (PMID 24534773)
- the compound promotes the reaction [FOXO1 protein results in increased expression of G6PC1 mRNA] (PMID 16917544)
- the compound promotes the reaction [FOXO1 protein results in increased expression of IGFBP1 mRNA] (PMID 16917544)
- the compound results in decreased phosphorylation of and results in decreased acetylation of and results in increased localization of FOXO1 protein (PMID 20026400)
- sirtinol inhibits the reaction [the compound inhibits the reaction [Doxorubicin results in increased acetylation of FOXO1 protein]] (PMID 25665036)
- 6-chloro-2,3,4,9-tetrahydro-1H-carbazole-1-carboxamide inhibits the reaction [[the compound results in increased activity of SIRT1 protein] which results in increased phosphorylation of and results in decreased activity of FOXO3 protein] (PMID 20370652)
- FOXO3 mutant form affects the reaction [[Antimycin A co-treated with the compound] affects the expression of SOD2 mRNA] (PMID 24040102)
- FOXO3 mutant form affects the reaction [[Antimycin A co-treated with the compound] affects the expression of SOD2 protein] (PMID 24040102)
- the compound inhibits the reaction [Cadmium inhibits the reaction [FOXO3 protein binds to PPARGC1A promoter]] (PMID 28286268)
- the compound inhibits the reaction [Cadmium inhibits the reaction [FOXO3 protein binds to SOD2 promoter]] (PMID 28286268)
- the compound inhibits the reaction [Cadmium results in increased acetylation of FOXO3 protein] (PMID 28286268)
- the compound inhibits the reaction [Cadmium results in increased phosphorylation of FOXO3 protein] (PMID 28286268)
- the compound inhibits the reaction [Ethanol results in increased acetylation of FOXO3 protein] (PMID 24095927)
- the compound inhibits the reaction [Glucose results in increased phosphorylation of FOXO3 protein] (PMID 23090186)
- the compound inhibits the reaction [Lipopolysaccharides results in increased phosphorylation of FOXO3 protein] (PMID 19293636)
- the compound inhibits the reaction [ZMPSTE24 gene mutant form results in increased acetylation of FOXO3 protein] (PMID 23217256)
- [the compound results in increased activity of SIRT1 protein] which results in decreased localization of FOXO3 protein (PMID 20370652)
- [the compound results in increased activity of SIRT1 protein] which results in increased phosphorylation of and results in decreased activity of FOXO3 protein (PMID 20370652)
- [[the compound results in increased activity of SIRT1 protein] which results in increased phosphorylation of and results in decreased activity of FOXO3 protein] which results in decreased susceptibility to Glucose (PMID 20370652)
- SIRT3 protein affects the reaction [the compound inhibits the reaction [Cadmium inhibits the reaction [FOXO3 protein binds to PPARGC1A promoter]]] (PMID 28286268)
- SIRT3 protein affects the reaction [the compound inhibits the reaction [Cadmium inhibits the reaction [FOXO3 protein binds to SOD2 promoter]]] (PMID 28286268)
- SIRT3 protein affects the reaction [the compound inhibits the reaction [Cadmium results in increased acetylation of FOXO3 protein]] (PMID 28286268)
- SIRT3 protein affects the reaction [the compound inhibits the reaction [Cadmium results in increased phosphorylation of FOXO3 protein]] (PMID 28286268)
- FOXO4 mutant form affects the reaction [[Antimycin A co-treated with the compound] affects the expression of SOD2 mRNA] (PMID 24040102)
- FOXO4 mutant form affects the reaction [[Antimycin A co-treated with the compound] affects the expression of SOD2 protein] (PMID 24040102)
- the compound inhibits the reaction [tetrandrine results in increased expression of FOXP3 mRNA] (PMID 26640276)
- SRT1720 promotes the reaction [the compound results in decreased expression of FSHB mRNA] (PMID 21679764)
- the compound inhibits the reaction [Iron-Dextran Complex results in increased expression of FTH1 protein] (PMID 34044072)
- the compound inhibits the reaction [titanium dioxide results in increased expression of G0S2 mRNA] (PMID 31298478)
- the compound inhibits the reaction [[sodium arsenate results in increased abundance of Arsenic] which results in increased expression of G6PC1 mRNA] (PMID 37759824)
- [T0901317 co-treated with the compound] results in decreased expression of G6PC1 mRNA (PMID 23591747)
- SIRT1 protein affects the reaction [the compound results in increased expression of GABPA mRNA] (PMID 34216621)
- STK11 protein affects the reaction [the compound results in increased expression of GABPA mRNA] (PMID 34216621)
- the compound inhibits the reaction [titanium dioxide results in decreased expression of GADD45A mRNA] (PMID 31298478)
- the compound inhibits the reaction [ZMPSTE24 gene mutant form results in increased expression of GADD45A protein] (PMID 23217256)
- SIRT1 mutant form inhibits the reaction [the compound inhibits the reaction [ZMPSTE24 gene mutant form results in increased expression of GADD45A protein]] (PMID 23217256)
- the compound inhibits the reaction [titanium dioxide results in increased expression of GADD45G mRNA] (PMID 31298478)

Compound: Resveratrol (MeSH D000077185)
